mTORC2 phosphorylates IMP1/IGF2BP1 to promote IGF2 production (Human).
Organism: Homo sapiens
Type: Gene Ontology causal activity model
Gene products: IGF2, IGF2BP1, MTOR

Steps, upstream to downstream:
1. protein serine/threonine kinase activity, enabled by MTOR [PMID 29424687]
   input: IGF2BP1 [GO_REF:0000024]
   part of: TORC2 signaling [PMID 29424687]
   directly positively regulates (+) step 2 (IGF2BP1 mRNA 3'-UTR binding) [PMID 29424687]

2. mRNA 3'-UTR binding, enabled by IGF2BP1 [PMID 20080952]
   input: IGF2 [GO_REF:0000024]
   part of: positive regulation of cytoplasmic translation [GO_REF:0000024]
   indirectly positively regulates (+) step 3 (IGF2 growth factor activity) [PMID 20080952]

3. growth factor activity, enabled by IGF2 [PMID 11500939]
   part of: positive regulation of cell population proliferation [PMID 28873464]